# dTDP-glucose 4,6-dehydratase 1 (rfbB, PA5161)

Organism: Pseudomonas aeruginosa PAO1
General function: Involved in dTDP-glucose 4,6-dehydratase activity
Specific function: Catalyzes the dehydration of dTDP-D-glucose to form dTDP-6-deoxy-D-xylo-4-hexulose via a three-step process involving oxidation, dehydration and reduction

## Pathways
Biosynthesis of vancomycin group antibiotics (pae01055); Metabolic pathways (pae01100); Polyketide sugar unit biosynthesis (pae00523); Streptomycin biosynthesis (pae00521)

## Metabolites
4,6-Dideoxy-4-oxo-dTDP-D-glucose; dTDP-D-Glucose; TDP-Glucose; Water

## Gene Ontology
Function: binding; carbon-oxygen lyase activity; catalytic activity; coenzyme binding; cofactor binding; dTDP-glucose 4,6-dehydratase activity; hydro-lyase activity; lyase activity
Process: cellular metabolic process; cellular nitrogen compound metabolic process; metabolic process; nitrogen compound metabolic process; nucleobase, nucleoside, nucleotide and nucleic acid metabolic process; nucleotide-sugar metabolic process